# Notch signaling pathway
KEGG network element N00086, Homo sapiens
Type: Reference

Definition:
(DLL,JAG) -> NOTCH -> (NICD+RBPJ) => (HES1,HEY1)

Steps:
1) (DLL,JAG) (DLL1, DLL3, DLL4, JAG1, JAG2) activates NOTCH (NOTCH1, NOTCH2, NOTCH3, NOTCH4).
2) NOTCH leads to (NICD+RBPJ) (Notch intracellular domain+(RBPJ, RBPJL)).
3) (NICD+RBPJ) induces expression of (HES1,HEY1).

Metabolites:
- Notch intracellular domain (C22528)

Genes:
- DLL1; delta like canonical Notch ligand 1 (GeneID 28514)
- DLL3; delta like canonical Notch ligand 3 (GeneID 10683)
- DLL4; delta like canonical Notch ligand 4 (GeneID 54567)
- JAG1; jagged 1 (GeneID 182)
- JAG2; jagged 2 (GeneID 3714)
- NOTCH1; notch 1 (GeneID 4851)
- NOTCH2; notch 2 (GeneID 4853)
- NOTCH3; notch 3 (GeneID 4854)
- NOTCH4; notch 4 (GeneID 4855)
- RBPJ; recombination signal binding protein for immunoglobulin kappa J region (GeneID 3516)
- RBPJL; recombination signal binding protein for immunoglobulin kappa J region like (GeneID 11317)
- HES1; hes family bHLH transcription factor 1 (GeneID 3280)
- HEY1; hes related family bHLH transcription factor with YRPW motif 1 (GeneID 23462)

Network maps:
- NOTCH signaling (nt06511)
- Breast cancer (nt06270)
- NOTCH signaling (cancer) (nt06216)
- Prion disease (nt06465)
- Human papillomavirus (HPV) (nt06166)

Pathways:
- Notch signaling pathway (hsa04330)

References:
- Ranganathan P et al. Notch signalling in solid tumours: a little bit of everything but not all the time. Nat Rev Cancer 11:338-51 (2011) doi:10.1038/nrc3035
- Kopan R and Ilagan MX. The canonical Notch signaling pathway: unfolding the activation mechanism. Cell 137:216-33 (2009) doi:10.1016/j.cell.2009.03.045
- Hori K et al. Notch signaling at a glance. J Cell Sci 126:2135-40 (2013) doi:10.1242/jcs.127308
- Bray SJ. Notch signalling: a simple pathway becomes complex. Nat Rev Mol Cell Biol 7:678-89 (2006) doi:10.1038/nrm2009
